EC 3.6.1.41: bis(5'-nucleosyl)-tetraphosphatase (symmetrical)

Reaction catalysed:
- P(1),P(4)-bis(5'-adenosyl) tetraphosphate + H2O = 2 ADP + 2 H(+)
Other names: Ap4A hydrolase; diadenosine 5',5'''-P(1),P(4)-tetraphosphate pyrophosphohydrolase; diadenosinetetraphosphatase (symmetrical); dinucleosidetetraphosphatase (symmetrical)
Comments:
- Also acts on bis(5'-guanosyl) tetraphosphate and bis(5'-adenosyl) pentaphosphate, and, more slowly, on some other polyphosphates, forming a nucleoside bisphosphate as one product in all cases (cf. EC 3.6.1.17).
Class: Hydrolases (EC 3.-.-.-) > Acting on acid anhydrides (EC 3.6.-.-) > In phosphorus-containing anhydrides (EC 3.6.1.-)
Rhea reactions: P(1),P(4)-bis(5'-adenosyl) tetraphosphate + H2O = 2 ADP + 2 H(+) (RHEA:24252); P(1),P(4)-bis(5'-guanosyl) tetraphosphate + H2O = 2 GDP + 2 H(+) (RHEA:30203); P(1),P(5)-bis(5'-adenosyl) pentaphosphate + H2O = ADP + ATP + 2 H(+) (RHEA:30527)
Pathways recorded on its proteins:
- Cofactor biosynthesis; NAD(+) biosynthesis; deamido-NAD(+) from nicotinate D-ribonucleotide (3)

Swiss-Prot proteins (203 in 203 organisms):
- Acidovorax ebreus (strain TPSY) (Diaphorobacter sp. (strain TPSY)): apaH (B9MFH8)
- Acidovorax sp. (strain JS42): apaH (A1W551)
- Actinobacillus pleuropneumoniae serotype 3 (strain JL03): apaH (B0BP40)
- Actinobacillus pleuropneumoniae serotype 5b (strain L20): apaH (A3N0C2)
- Actinobacillus pleuropneumoniae serotype 7 (strain AP76): apaH (B3GXJ7)
- Actinobacillus succinogenes (strain ATCC 55618 / DSM 22257 / CCUG 43843 / 130Z): apaH (A6VMA9)
- Aeromonas hydrophila subsp. hydrophila (strain ATCC 7966 / DSM 30187 / BCRC 13018 / CCUG 14551 / JCM 1027 / KCTC 2358 / NCIMB 9240 / NCTC 8049): apaH (A0KGT6)
- Aeromonas salmonicida (strain A449): apaH (A4SR08)
- Aggregatibacter actinomycetemcomitans (Actinobacillus actinomycetemcomitans) (Haemophilus actinomycetemcomitans): apaH (O52655)
- Aliivibrio fischeri (strain ATCC 700601 / ES114) (Vibrio fischeri): apaH (Q5E866)
- Aliivibrio fischeri (strain MJ11) (Vibrio fischeri): apaH (B5FGG4)
- Aliivibrio salmonicida (strain LFI1238) (Vibrio salmonicida (strain LFI1238)): apaH (B6EL47)
- Alkalilimnicola ehrlichii (strain ATCC BAA-1101 / DSM 17681 / MLHE-1): apaH (Q0AC59)
- Aromatoleum aromaticum (strain DSM 19018 / LMG 30748 / EbN1) (Azoarcus sp. (strain EbN1)): apaH (Q5P6P9)
- Azotobacter vinelandii (strain DJ / ATCC BAA-1303): apaH (C1DIX1)
- Bacillus subtilis (strain 168): yqeK (P54456)
- Baumannia cicadellinicola subsp. Homalodisca coagulata: apaH (Q1LSS3)
- Bordetella bronchiseptica (strain ATCC BAA-588 / NCTC 13252 / RB50) (Alcaligenes bronchisepticus): apaH (Q7WF80)
- Bordetella parapertussis (strain 12822 / ATCC BAA-587 / NCTC 13253): apaH (Q7W3V0)
- Bordetella pertussis (strain Tohama I / ATCC BAA-589 / NCTC 13251): apaH (Q7W041)
- Bordetella petrii (strain ATCC BAA-461 / DSM 12804 / CCUG 43448 / CIP 107267 / Se-1111R): apaH (A9I1T6)
- Buchnera aphidicola subsp. Acyrthosiphon pisum (strain 5A): apaH (B8D8U3)
- Buchnera aphidicola subsp. Acyrthosiphon pisum (strain APS) (Acyrthosiphon pisum symbiotic bacterium): apaH (P57242)
- Buchnera aphidicola subsp. Acyrthosiphon pisum (strain Tuc7): apaH (B8D747)
- Buchnera aphidicola subsp. Baizongia pistaciae (strain Bp): apaH (Q89AV3)
- Buchnera aphidicola subsp. Schizaphis graminum (strain Sg): apaH (Q8K9Z9)
- Burkholderia mallei (strain ATCC 23344): apaH (Q9AEV8)
- Burkholderia mallei (strain NCTC 10229): apaH (A2S9T5)
- Burkholderia mallei (strain NCTC 10247): apaH (A3MMA4)
- Burkholderia mallei (strain SAVP1): apaH (A1V209)
- Burkholderia pseudomallei (strain 1026b): apaH (I1WGA2)
- Burkholderia pseudomallei (strain 1106a): apaH (A3NYF9)
- Burkholderia pseudomallei (strain 1710b): apaH (Q3JPG7)
- Burkholderia pseudomallei (strain 668): apaH (A3NCP7)
- Burkholderia pseudomallei (strain K96243): apaH (P0DMK2)
- Burkholderia thailandensis (strain ATCC 700388 / DSM 13276 / CCUG 48851 / CIP 106301 / E264): apaH (Q2SYI5)
- Cellvibrio japonicus (strain Ueda107) (Pseudomonas fluorescens subsp. cellulosa): apaH (B3PKV6)
- Chromobacterium violaceum (strain ATCC 12472 / DSM 30191 / JCM 1249 / CCUG 213 / NBRC 12614 / NCIMB 9131 / NCTC 9757 / MK): apaH (Q7NQS0)
- Chromohalobacter israelensis (strain ATCC BAA-138 / DSM 3043 / CIP 106854 / NCIMB 13768 / 1H11) (Chromohalobacter salexigens): apaH (Q1QZ29)
- Citrobacter koseri (strain ATCC BAA-895 / CDC 4225-83 / SGSC4696): apaH (A8ALQ2)
- Colwellia psychrerythraea (strain 34H / ATCC BAA-681) (Vibrio psychroerythus): apaH (Q47VJ7)
- Coxiella burnetii (strain CbuG_Q212) (Coxiella burnetii (strain Q212)): apaH (B6J3B1)
- Coxiella burnetii (strain CbuK_Q154) (Coxiella burnetii (strain Q154)): apaH (B6J646)
- Coxiella burnetii (strain Dugway 5J108-111): apaH (A9KH04)
- Coxiella burnetii (strain RSA 331 / Henzerling II): apaH (A9N9I1)
- Coxiella burnetii (strain RSA 493 / Nine Mile phase I): apaH (Q83AB7)
- Cronobacter sakazakii (strain ATCC BAA-894) (Enterobacter sakazakii): apaH (A7MIB2)
- Dechloromonas aromatica (strain RCB): apaH (Q478S1)
- Delftia acidovorans (strain DSM 14801 / SPH-1): apaH (A9BVD2)
- Ectopseudomonas mendocina (strain ymp) (Pseudomonas mendocina): apaH (A4XZJ6)
- Edwardsiella ictaluri (strain 93-146): apaH (C5B7N9)
- Enterobacter sp. (strain 638): apaH (A4W6F5)
- Erwinia tasmaniensis (strain DSM 17950 / CFBP 7177 / CIP 109463 / NCPPB 4357 / Et1/99): apaH (B2VGQ8)
- Escherichia coli (strain 55989 / EAEC): apaH (B7L4H2)
- Escherichia coli (strain ATCC 8739 / DSM 1576 / NBRC 3972 / NCIMB 8545 / WDCM 00012 / Crooks): apaH (B1IRC7)
- Escherichia coli (strain K12 / DH10B): apaH (B1XC50)
- Escherichia coli (strain K12 / MC4100 / BW2952): apaH (C4ZPX5)
- Escherichia coli (strain K12): apaH (P05637)
- Escherichia coli (strain SE11): apaH (B6HZ30)
- Escherichia coli (strain SMS-3-5 / SECEC): apaH (B1LFY5)
- Escherichia coli (strain UTI89 / UPEC): apaH (Q1RGE8)
- Escherichia coli O127:H6 (strain E2348/69 / EPEC): apaH (B7UI97)
- Escherichia coli O139:H28 (strain E24377A / ETEC): apaH (A7ZHE2)
- Escherichia coli O157:H7: apaH (Q8XA15)
- Escherichia coli O157:H7 (strain EC4115 / EHEC): apaH (B5YZ87)
- Escherichia coli O17:K52:H18 (strain UMN026 / ExPEC): apaH (B7N7S4)
- Escherichia coli O1:K1 / APEC: apaH (A1A798)
- Escherichia coli O45:K1 (strain S88 / ExPEC): apaH (B7MAH4)
- Escherichia coli O6:H1 (strain CFT073 / ATCC 700928 / UPEC): apaH (Q8FL98)
- Escherichia coli O6:K15:H31 (strain 536 / UPEC): apaH (Q0TLT8)
- Escherichia coli O7:K1 (strain IAI39 / ExPEC): apaH (B7NHF5)
- Escherichia coli O8 (strain IAI1): apaH (B7M0E6)
- Escherichia coli O81 (strain ED1a): apaH (B7MNQ8)
- Escherichia coli O9:H4 (strain HS): apaH (A7ZW01)
- Escherichia fergusonii (strain ATCC 35469 / DSM 13698 / CCUG 18766 / IAM 14443 / JCM 21226 / LMG 7866 / NBRC 102419 / NCTC 12128 / CDC 0568-73): apaH (B7LVU3)
- Glaesserella parasuis serovar 5 (strain SH0165) (Haemophilus parasuis): apaH (B8F4P0)
- Haemophilus ducreyi (strain 35000HP / ATCC 700724): apaH (Q7VLX9)
- Haemophilus influenzae (strain 86-028NP): apaH (Q4QMZ7)
- Haemophilus influenzae (strain ATCC 51907 / DSM 11121 / KW20 / Rd): apaH (P44751)
- Haemophilus influenzae (strain PittEE): apaH (A5U9U1)
- Haemophilus influenzae (strain PittGG): apaH (A5UH58)
- Halalkalibacterium halodurans (strain ATCC BAA-125 / DSM 18197 / FERM 7344 / JCM 9153 / C-125) (Bacillus halodurans): BH1327 (Q9KD90)
- Hamiltonella defensa subsp. Acyrthosiphon pisum (strain 5AT): apaH (C4K4K8)
- Herminiimonas arsenicoxydans: apaH (A4G8L5)
- Histophilus somni (strain 129Pt) (Haemophilus somnus): apaH (Q0I5C4)
- Histophilus somni (strain 2336) (Haemophilus somnus): apaH (B0URM8)
- Janthinobacterium sp. (strain Marseille) (Minibacterium massiliensis): apaH (A6T287)
- Klebsiella aerogenes (Enterobacter aerogenes): apaH (P27510)
- Klebsiella pneumoniae subsp. pneumoniae (strain ATCC 700721 / MGH 78578): apaH (A6T4I5)
- Klebsiella variicola (strain 342) (Klebsiella pneumoniae): apaH (B5Y1Z6)
- Legionella pneumophila (strain Corby): apaH (A5IIB8)
- Legionella pneumophila (strain Lens): apaH (Q5WSM5)
- Legionella pneumophila (strain Paris): apaH (Q5X0V3)
- Legionella pneumophila subsp. pneumophila (strain Philadelphia 1 / ATCC 33152 / DSM 7513): apaH (Q5ZRF6)
- Mannheimia succiniciproducens (strain KCTC 0769BP / MBEL55E): apaH (Q65UX2)
- Marinomonas sp. (strain MWYL1): apaH (A6VU51)
- Methylobacillus flagellatus (strain ATCC 51484 / DSM 6875 / VKM B-1610 / KT): apaH (Q1H450)
- Methylococcus capsulatus (strain ATCC 33009 / NCIMB 11132 / Bath): apaH (Q60CE9)
- Mycoplasmoides genitalium (strain ATCC 33530 / DSM 19775 / NCTC 10195 / G37) (Mycoplasma genitalium): MG240 (P47482)
- Mycoplasmoides pneumoniae (strain ATCC 29342 / M129 / Subtype 1) (Mycoplasma pneumoniae): MPN_336 (P75442)
- Neisseria gonorrhoeae (strain ATCC 700825 / FA 1090): apaH (Q5FA03)
- Neisseria gonorrhoeae (strain NCCP11945): apaH (B4RJQ3)
- Neisseria meningitidis serogroup A / serotype 4A (strain DSM 15465 / Z2491): apaH (Q9JVF4)
- Nitrosococcus oceani (strain ATCC 19707 / BCRC 17464 / JCM 30415 / NCIMB 11848 / C-107): apaH (Q3JBF6)
- Nitrosomonas europaea (strain ATCC 19718 / CIP 103999 / KCTC 2705 / NBRC 14298): apaH (Q82WQ0)
- Nitrosospira multiformis (strain ATCC 25196 / NCIMB 11849 / C 71): apaH (Q2YCK7)
- Paraburkholderia phymatum (strain DSM 17167 / CIP 108236 / LMG 21445 / STM815) (Burkholderia phymatum): apaH (B2JFC8)
- Paracidovorax citrulli (strain AAC00-1) (Acidovorax citrulli): apaH (A1TLA3)
- Pasteurella multocida (strain Pm70): apaH (P57922)
- Pectobacterium atrosepticum (strain SCRI 1043 / ATCC BAA-672) (Erwinia carotovora subsp. atroseptica): apaH (Q6D0D8)
- Pectobacterium carotovorum subsp. carotovorum (strain PC1): apaH (C6DEY8)
- Photobacterium profundum (strain SS9): apaH (Q6LV43)
- Photorhabdus laumondii subsp. laumondii (strain DSM 15139 / CIP 105565 / TT01) (Photorhabdus luminescens subsp. laumondii): apaH (Q7N8V9)
- Proteus mirabilis (strain HI4320): apaH (B4F2I4)
- Pseudomonas aeruginosa (strain ATCC 15692 / DSM 22644 / CIP 104116 / JCM 14847 / LMG 12228 / 1C / PRS 101 / PAO1): apaH (Q9I5U7)
- Pseudomonas aeruginosa (strain LESB58): apaH (B7V4H6)
- Pseudomonas aeruginosa (strain UCBPP-PA14): apaH (Q02TH3)
- Pseudomonas entomophila (strain DSM 28517 / CCUG 61470 / CECT 7985 / L48): apaH (Q1IG22)
- Pseudomonas fluorescens (strain ATCC BAA-477 / NRRL B-23932 / Pf-5): apaH (Q4K4X3)
- Pseudomonas fluorescens (strain Pf0-1): apaH (Q3K5T0)
- Pseudomonas fluorescens (strain SBW25): apaH (C3K329)
- Pseudomonas paraeruginosa (strain DSM 24068 / PA7) (Pseudomonas aeruginosa (strain PA7)): apaH (A6UZ94)
- Pseudomonas putida (strain ATCC 47054 / DSM 6125 / CFBP 8728 / NCIMB 11950 / KT2440): apaH (Q88QT8)
- Pseudomonas putida (strain ATCC 700007 / DSM 6899 / JCM 31910 / BCRC 17059 / LMG 24140 / F1): apaH (A5VXJ3)
- Pseudomonas putida (strain GB-1): apaH (B0KJ91)
- Pseudomonas putida (strain W619): apaH (B1JE09)
- Pseudomonas savastanoi pv. phaseolicola (strain 1448A / Race 6) (Pseudomonas syringae pv. phaseolicola (strain 1448A / Race 6)): apaH (Q48NT9)
- Pseudomonas syringae pv. syringae (strain B728a): apaH (Q4ZMG3)
- Pseudomonas syringae pv. tomato (strain ATCC BAA-871 / DC3000): apaH (Q88A48)
- Psychromonas ingrahamii (strain DSM 17664 / CCUG 51855 / 37): apaH (A1STS0)
- Ralstonia nicotianae (strain ATCC BAA-1114 / GMI1000) (Ralstonia solanacearum): apaH (Q8Y1K9)
- Saccharophagus degradans (strain 2-40 / ATCC 43961 / DSM 17024): apaH (Q21MT2)
- Salmonella agona (strain SL483): apaH (B5F769)
- Salmonella arizonae (strain ATCC BAA-731 / CDC346-86 / RSK2980): apaH (A9MQG4)
- Salmonella choleraesuis (strain SC-B67): apaH (Q57TH2)
- Salmonella dublin (strain CT_02021853): apaH (B5FI32)
- Salmonella enteritidis PT4 (strain P125109): apaH (B5R1S6)
- Salmonella gallinarum (strain 287/91 / NCTC 13346): apaH (B5RGC0)
- Salmonella heidelberg (strain SL476): apaH (B4TJ45)
- Salmonella newport (strain SL254): apaH (B4T6L4)
- Salmonella paratyphi A (strain AKU_12601): apaH (B5BL25)
- Salmonella paratyphi A (strain ATCC 9150 / SARB42): apaH (Q5PDE1)
- Salmonella paratyphi B (strain ATCC BAA-1250 / SPB7): apaH (A9MYM2)
- Salmonella paratyphi C (strain RKS4594): apaH (C0Q5E5)
- Salmonella schwarzengrund (strain CVM19633): apaH (B4TWT4)
- Salmonella typhi: apaH (P0A1B2)
- Salmonella typhimurium (strain LT2 / SGSC1412 / ATCC 700720): apaH (P0A1B1)
- Serratia proteamaculans (strain 568): apaH (A8G9N8)
- Shewanella baltica (strain OS155 / ATCC BAA-1091): apaH (A3D186)
- Shewanella baltica (strain OS185): apaH (A6WK57)
- Shewanella baltica (strain OS195): apaH (A9L436)
- Shewanella baltica (strain OS223): apaH (B8EB37)
- Shewanella frigidimarina (strain NCIMB 400): apaH (Q07YJ6)
- Shewanella loihica (strain ATCC BAA-1088 / PV-4): apaH (A3QBA1)
- Shewanella oneidensis (strain ATCC 700550 / JCM 31522 / CIP 106686 / LMG 19005 / NCIMB 14063 / MR-1): apaH (Q8EB91)
- Shewanella putrefaciens (strain CN-32 / ATCC BAA-453): apaH (A4Y433)
- Shewanella sediminis (strain HAW-EB3): apaH (A8FRV0)
- Shewanella sp. (strain ANA-3): apaH (A0L066)
- Shewanella sp. (strain MR-4): apaH (Q0HLT4)
- Shewanella sp. (strain MR-7): apaH (Q0HS04)
- Shewanella sp. (strain W3-18-1): apaH (A1RMV0)
- Shigella boydii serotype 18 (strain CDC 3083-94 / BS512): apaH (B2U257)
- Shigella boydii serotype 4 (strain Sb227): apaH (Q326I4)
- Shigella dysenteriae serotype 1 (strain Sd197): apaH (Q32K45)
- Shigella flexneri: apaH (Q83SQ2)
- Shigella flexneri serotype 5b (strain 8401): apaH (Q0T8E6)
- Shigella sonnei (strain Ss046): apaH (Q3Z5W0)
- Sodalis glossinidius (strain morsitans): apaH (Q2NVX8)
- Staphylococcus aureus (strain NCTC 8325 / PS 47): yqeK (Q2G297)
- Streptococcus agalactiae serotype V (strain ATCC BAA-611 / 2603 V/R): SAG1661 (Q8DY32)
- Stutzerimonas stutzeri (strain A1501) (Pseudomonas stutzeri): apaH (A4VHH8)
- Teredinibacter turnerae (strain ATCC 39867 / T7901): apaH (C5BPC0)
- Thioalkalivibrio sulfidiphilus (strain HL-EbGR7): apaH (B8GMY8)
- Thiobacillus denitrificans (strain ATCC 25259 / T1): apaH (Q3SMC6)
- Tolumonas auensis (strain DSM 9187 / NBRC 110442 / TA 4): apaH (C4L9L6)
- Ureaplasma parvum serovar 3 (strain ATCC 700970): nadD (Q9PQ21)
- Vibrio campbellii (strain ATCC BAA-1116): apaH (A7N0G6)
- Vibrio cholerae serotype O1 (strain ATCC 39315 / El Tor Inaba N16961): apaH (Q9KUS4)
- Vibrio cholerae serotype O1 (strain ATCC 39541 / Classical Ogawa 395 / O395): apaH (A5F8N0)
- Vibrio cholerae serotype O1 (strain M66-2): apaH (C3LRH2)
- Vibrio parahaemolyticus serotype O3:K6 (strain RIMD 2210633): apaH (Q87ST8)
- Vibrio vulnificus (strain CMCP6): apaH (Q8DED0)
- Vibrio vulnificus (strain YJ016): apaH (Q7MP88)
- Wigglesworthia glossinidia brevipalpis: apaH (Q8D3I0)
- Xanthomonas campestris pv. campestris (strain ATCC 33913 / DSM 3586 / NCPPB 528 / LMG 568 / P 25): apaH (Q8PCE5)
- Xanthomonas citri pv. citri (strain 306): apaH (Q8PP27)
- Xanthomonas euvesicatoria pv. vesicatoria (strain 85-10) (Xanthomonas campestris pv. vesicatoria): apaH (Q3BX84)
- Xanthomonas oryzae pv. oryzae (strain KACC10331 / KXO85): apaH (Q5GWB7)
- Xanthomonas oryzae pv. oryzae (strain MAFF 311018): apaH (Q2NZI2)
- Xanthomonas oryzae pv. oryzae (strain PXO99A): apaH (B2SPT1)
- Xylella fastidiosa (strain 9a5c): apaH (Q9PBJ4)
- Xylella fastidiosa (strain M23): apaH (B2I5R6)
- Xylella fastidiosa (strain Temecula1 / ATCC 700964): apaH (Q87C83)
- Yersinia enterocolitica serotype O:8 / biotype 1B (strain NCTC 13174 / 8081): apaH (A1JJF2)
- Yersinia pestis: apaH (Q8ZIK7)
- Yersinia pestis (strain Pestoides F): apaH (A4TQE0)
- Yersinia pestis bv. Antiqua (strain Angola): apaH (A9QZZ2)
- Yersinia pestis bv. Antiqua (strain Antiqua): apaH (Q1C0H7)
- Yersinia pestis bv. Antiqua (strain Nepal516): apaH (Q1CMT4)
- Yersinia pseudotuberculosis serotype I (strain IP32953): apaH (Q66ER0)
- Yersinia pseudotuberculosis serotype IB (strain PB1/+): apaH (B2K485)
- Yersinia pseudotuberculosis serotype O:1b (strain IP 31758): apaH (A7FMC3)
- Yersinia pseudotuberculosis serotype O:3 (strain YPIII): apaH (B1JKY5)
